# Synthesis: reactions of human microbiome metabolites

Source: MiMeDB, the Microbial Metabolites Database

## Reactions (main precursor => main product)
Glycerol 3-phosphate => Cytidine monophosphate; enzyme: CDP-diacylglycerol--glycerol-3-phosphate 3-phosphatidyltransferase; found in 1 microbe, among them Escherichia coli; source PathBank
PG(19:1(9Z)/18:1(9Z)) => Ethanolamine; enzyme: Cardiolipin synthase C; found in 1 microbe, among them Escherichia coli; source PathBank
PG(19:1(9Z)/18:1(9Z)) => Glycerol; enzyme: Cardiolipin synthase A; found in 1 microbe, among them Escherichia coli; source PathBank
PG(14:0/19:1(9Z)) => Ethanolamine; enzyme: Cardiolipin synthase C; found in 1 microbe, among them Escherichia coli; source PathBank
PG(14:0/19:1(9Z)) => Glycerol; enzyme: Cardiolipin synthase A; found in 1 microbe, among them Escherichia coli; source PathBank
PG(16:0/19:1(9Z)) => Ethanolamine; enzyme: Cardiolipin synthase C; found in 1 microbe, among them Escherichia coli; source PathBank
PG(16:0/19:1(9Z)) => Glycerol; enzyme: Cardiolipin synthase A; found in 1 microbe, among them Escherichia coli; source PathBank
PG(18:0/19:1(9Z)) => Ethanolamine; enzyme: Cardiolipin synthase C; found in 1 microbe, among them Escherichia coli; source PathBank
PG(18:0/19:1(9Z)) => Glycerol; enzyme: Cardiolipin synthase A; found in 1 microbe, among them Escherichia coli; source PathBank
PE(19:1(9Z)/19:1(9Z)) => Ethanolamine; enzyme: Cardiolipin synthase C; found in 1 microbe, among them Escherichia coli; source PathBank
PG(19:1(9Z)/19:1(9Z)) => Glycerol; enzyme: Cardiolipin synthase A; found in 1 microbe, among them Escherichia coli; source PathBank
PE(14:0/10:0) => Ethanolamine; enzyme: Cardiolipin synthase C; found in 1 microbe, among them Escherichia coli; source PathBank
PG(14:0/10:0) => Glycerol; enzyme: Cardiolipin synthase A; found in 1 microbe, among them Escherichia coli; source PathBank
PE(14:0/12:0) => Ethanolamine; enzyme: Cardiolipin synthase C; found in 1 microbe, among them Escherichia coli; source PathBank
PG(14:0/12:0) => Glycerol; enzyme: Cardiolipin synthase A; found in 1 microbe, among them Escherichia coli; source PathBank
PE(14:0/15:0) => Ethanolamine; enzyme: Cardiolipin synthase C; found in 1 microbe, among them Escherichia coli; source PathBank
PG(14:0/15:0) => Glycerol; enzyme: Cardiolipin synthase A; found in 1 microbe, among them Escherichia coli; source PathBank
PG(14:0/18:0) => Ethanolamine; enzyme: Cardiolipin synthase C; found in 1 microbe, among them Escherichia coli; source PathBank
PG(14:0/18:0) => Glycerol; enzyme: Cardiolipin synthase A; found in 1 microbe, among them Escherichia coli; source PathBank
PE(15:0/10:0) => Ethanolamine; enzyme: Cardiolipin synthase C; found in 1 microbe, among them Escherichia coli; source PathBank
PG(15:0/10:0) => Glycerol; enzyme: Cardiolipin synthase A; found in 1 microbe, among them Escherichia coli; source PathBank
PE(15:0/12:0) => Ethanolamine; enzyme: Cardiolipin synthase C; found in 1 microbe, among them Escherichia coli; source PathBank
PG(15:0/12:0) => Glycerol; enzyme: Cardiolipin synthase A; found in 1 microbe, among them Escherichia coli; source PathBank
PE(15:0/14:0) => Ethanolamine; enzyme: Cardiolipin synthase C; found in 1 microbe, among them Escherichia coli; source PathBank
PG(15:0/14:0) => Glycerol; enzyme: Cardiolipin synthase A; found in 1 microbe, among them Escherichia coli; source PathBank
PE(15:0/15:0) => Ethanolamine; enzyme: Cardiolipin synthase C; found in 1 microbe, among them Escherichia coli; source PathBank
PG(15:0/15:0) => Glycerol; enzyme: Cardiolipin synthase A; found in 1 microbe, among them Escherichia coli; source PathBank
Glycerol 3-phosphate => Cytidine monophosphate; enzyme: CDP-diacylglycerol--glycerol-3-phosphate 3-phosphatidyltransferase; found in 1 microbe; source PathBank
PE(15:0/16:0) => Ethanolamine; enzyme: Cardiolipin synthase C; found in 1 microbe, among them Escherichia coli; source PathBank
PG(15:0/16:0) => Glycerol; enzyme: Cardiolipin synthase A; found in 1 microbe, among them Escherichia coli; source PathBank
PE(15:0/16:1(9Z)) => Ethanolamine; enzyme: Cardiolipin synthase C; found in 1 microbe, among them Escherichia coli; source PathBank
PG(16:1(9Z)/15:0) => Glycerol; enzyme: Cardiolipin synthase A; found in 1 microbe, among them Escherichia coli; source PathBank
PG(15:0/18:0) => Ethanolamine; enzyme: Cardiolipin synthase C; found in 1 microbe, among them Escherichia coli; source PathBank
PG(15:0/18:0) => Glycerol; enzyme: Cardiolipin synthase A; found in 1 microbe, among them Escherichia coli; source PathBank
PE(15:0/18:1(9Z)) => Ethanolamine; enzyme: Cardiolipin synthase C; found in 1 microbe, among them Escherichia coli; source PathBank
PG(15:0/18:1(9Z)) => Glycerol; enzyme: Cardiolipin synthase A; found in 1 microbe, among them Escherichia coli; source PathBank
PE(15:0/19:1(9Z)) => Ethanolamine; enzyme: Cardiolipin synthase C; found in 1 microbe, among them Escherichia coli; source PathBank
PG(15:0/19:1(9Z)) => Glycerol; enzyme: Cardiolipin synthase A; found in 1 microbe, among them Escherichia coli; source PathBank
PE(16:0/10:0) => Ethanolamine; enzyme: Cardiolipin synthase C; found in 1 microbe, among them Escherichia coli; source PathBank
PG(16:0/10:0) => Glycerol; enzyme: Cardiolipin synthase A; found in 1 microbe, among them Escherichia coli; source PathBank
PE(10:0(3-OH)/10:0) => Ethanolamine; enzyme: Cardiolipin synthase C; found in 1 microbe, among them Escherichia coli; source PathBank
PE(10:0(3-OH)/12:0(3-OH)) => Ethanolamine; enzyme: Cardiolipin synthase C; found in 1 microbe, among them Escherichia coli; source PathBank
PE(10:0(3-OH)/12:0) => Ethanolamine; enzyme: Cardiolipin synthase C; found in 1 microbe, among them Escherichia coli; source PathBank
PE(10:0(3-OH)/15:0cyclo) => Ethanolamine; enzyme: Cardiolipin synthase C; found in 1 microbe, among them Escherichia coli; source PathBank
PE(10:0(3-OH)/16:1(9Z)) => Ethanolamine; enzyme: Cardiolipin synthase C; found in 1 microbe, among them Escherichia coli; source PathBank
PE(10:0(3-OH)/16:0) => Ethanolamine; enzyme: Cardiolipin synthase C; found in 1 microbe, among them Escherichia coli; source PathBank
PE(10:0(3-OH)/17:0cycw7c) => Ethanolamine; enzyme: Cardiolipin synthase C; found in 1 microbe, among them Escherichia coli; source PathBank
PE(10:0(3-OH)/19:0cycv8c) => Ethanolamine; enzyme: Cardiolipin synthase C; found in 1 microbe, among them Escherichia coli; source PathBank
PE(10:0(3-OH)/19:iso) => Ethanolamine; enzyme: Cardiolipin synthase C; found in 1 microbe, among them Escherichia coli; source PathBank
PE(10:0/10:0(3-OH)) => Ethanolamine; enzyme: Cardiolipin synthase C; found in 1 microbe, among them Escherichia coli; source PathBank